Large granular lymphocyte leukemia: from dysregulated pathways to therapeutic targets
Large granular lymphocyte leukemia: from dysregulated pathways to therapeutic targets. Francis LeBlanc, et al. Future Oncol. ;8(7):787-801. PMC3464048, F2

STATs serve as the converging point for many signaling pathways that are mediated through cytokine receptors, growth factor receptors and nonreceptor tyrosine kinases, which are commonly activated in cancer cells. First, stimulation of cells with growth factors or cytokines results in the activation of intrinsic receptor tyrosine kinase activity or of receptor-associated kinases. These kinases in turn phosphorylate the receptor cytoplasmid tail to provide docking sites for STAT monomers via their SH2 domain, resulting in phosphorylation of STATs by JAKs or Src kinases. Oncogenic Src and Abl can also phosphorylate STATs in a receptor-independent manner. Second, the phosphorylated STAT monomers dimerize and translocate to the nucleus. Finally, STATs bind to specific STAT DNA-response elements and directly regulate the expression of a variety of gene expression that are critical for cell proliferation (e.g., cyclin D1 and cyclin D2), survival (e.g., survivin), angiogenesis (e.g., VEGF) and immune evasion (e.g., immune-suppressing factor). In normal cells, STAT activation is tightly regulated; however, constitutive activation of STATs, in particular STAT3, is associated with human cancer development. Consequently, STAT3 emerges as an attractive target for cancer therapy. Proposed therapeutic interventions include JAK inhibitors (e.g., CYT387), preventing STAT3 dimerization (e.g., OPB-31121) and preventing STAT3 nuclear translocation (e.g., P(pTyr)LKTK and C48).

Automatic matches of the figure's words to Homo sapiens gene names (unchecked): SRC, STAT3, MYC
Automatic matches of the figure's words to Mus musculus gene names (unchecked): Src, Stat3, Myc
